DPH7: pathway-derived functional interactions
Reactome functional interaction network. Organism: Homo sapiens.

DPH7 acts on [catalysis] EEF2.